Pathway: lipoprotein biosynthesis (diacylglyceryl transfer)
Organism: Lactobacillus acidophilus (strain ATCC 700396 / NCK56 / N2 / NCFM)

Class: Protein modification

Member: Phosphatidylglycerol--prolipoprotein diacylglyceryl transferase, gene lgt (LBA0677), UniProt Q5FL71, EC 2.5.1.145
  L-cysteinyl-[prolipoprotein] + a 1,2-diacyl-sn-glycero-3-phospho-(1'-sn-glycerol) = an S-1,2-diacyl-sn-glyceryl-L-cysteinyl-[prolipoprotein] + sn-glycerol 1-phosphate + H(+) [RHEA:56712]
  Location: Cell membrane; Multi-pass membrane protein
  Function: Catalyzes the transfer of the diacylglyceryl group from phosphatidylglycerol to the sulfhydryl group of the N-terminal cysteine of a prolipoprotein, the first step in the formation of mature lipoproteins.
  Evidence for the pathway: by sequence model
